MNXR165766: Fas-activated serine/threonine kinase

Reaction: L-seryl-[Fas-activated protein] + ATP = O-phospho-L-seryl-[Fas-activated protein] + ADP
Not balanced or not checked.
EC numbers: 2.7.11.8 (Fas-activated serine/threonine kinase)

The same reaction in each source database:
- Rhea 15881: L-seryl-[Fas-activated protein] + ATP = O-phospho-L-seryl-[Fas-activated protein] + ADP + H(+)
